Ligand: P4HB
Organism: Homo sapiens
Protein name: Protein disulfide-isomerase

Receptors in cell-cell communication lists:
- GPR162 (Probable G protein-coupled receptor 162): listed by EMBRACE (via LIANA), LRdb, OmniPath ligrecextra, Ramilowski 2015, iTALK; putative
- MTTP (Microsomal triglyceride transfer protein large subunit): listed by CellTalkDB, LIANA consensus, LRdb, OmniPath ligrecextra; PMID 9915855, 37289586, 31395737